ANKMY2 (Homo sapiens): relations recorded in Comparative Toxicogenomics Database
Pathway Commons computed the links between genes from records about chemicals. Many just mean that two genes share a chemical or a treatment in the cited papers.

ANKMY2 has its expression controlled by INS [PMID 28628672]; NOG [PMID 27188386].
ANKMY2 is affected by (-)-epigallocatechin 3-gallate [PMID 22079256]; 17beta-estradiol [PMID 22574217, 31614463]; 3-isobutyl-1-methyl-7H-xanthine [PMID 28628672]; 5-aza-2'-deoxycytidine [PMID 23300844]; CGP 52608 [PMID 28238834]; Resveratrol [PMID 23557933]; aflatoxin B1 [PMID 27153756]; all-trans-retinoic acid [PMID 33167477]; aristolochic acid A [PMID 33212167]; benzo[a]pyrene [PMID 32717239]; benzo[a]pyrene diol epoxide I [PMID 19150397]; bisphenol F [PMID 28628672]; calcitriol [PMID 16002434]; cisplatin [PMID 23300844, 27594783]; copper(II) sulfate [PMID 19549813]; cyclosporin A [PMID 20106945]; dexamethasone [PMID 28628672]; dicrotophos [PMID 28302478]; dorsomorphin [PMID 27188386]; indometacin [PMID 28628672]; ivermectin [PMID 32959892]; niclosamide [PMID 36318118]; paracetamol [PMID 21420995]; potassium chromate [PMID 22079256]; quercetin [PMID 21632981].
ANKMY2 is affected by sodium arsenite [PMID 34032870]; tert-butyl hydroperoxide [PMID 15336504]; trichostatin A [PMID 26272509, 27188386]; valproic acid [PMID 19101580, 22083351, 25979313, 28001369, 29154799]; vorinostat [PMID 22083351].
ANKMY2 is in a complex with RORA.